# mini-ykkC regulon

Organism: Burkholderia mallei ATCC 23344
Source: RegPrecise 3
Regulator type: RNA regulatory element
Size: 1 genes in 1 operons
Method: comparative genomics reconstruction; positions are relative to the first gene's start codon

Regulated operons:
- ykkC. Element: TGCCCGGGGACGACC... at -71 (score 45). Genes: ykkC (BMA1870): Quaternary ammonium compound-resistance protein sugE.

Biological process: Multidrug resistance
Regulator family: RF01068
Regulog: mini-ykkC - Burkholderia
